# C1a-C1b:*-O2b:C5a-C1c; C1y-C2y:*-*:C1x+C5a+N1x-C1x+C1c+N2x; C5a-C1c:*-*:C1a+C5a+O5a-C1b+C1c+O1a; C5a-C1c:*-*:C1y+C5a+O5a-C2y+C1c+O1a; N1x-N2x:*-*:C1y+C8y-C2y+C8y
KEGG reaction class RC01117 (atom-type changes at the reaction centre, the different atoms and the matched atoms)

[Substrate-product pairs]
  6-Pyruvoyltetrahydropterin / 7,8-Dihydroneopterin 3'-triphosphate

[Reactions]
  7,8-Dihydroneopterin 3'-triphosphate <=> 6-Pyruvoyltetrahydropterin + Triphosphate (R04286)

[Pathways]
  Folate biosynthesis (rn00790)
  Metabolic pathways (rn01100)
  Biosynthesis of cofactors (rn01240)

[Orthologs]
  6-pyruvoyltetrahydropterin/6-carboxytetrahydropterin synthase [EC:4.2.3.12 4.1.2.50] (K01737)
  dihydroneopterin triphosphate aldolase (PTPS-III) / 6-pyruvoyltetrahydropterin synthase [EC:4.1.2.60 4.2.3.12] (K22101)
